Reaction: Core7 [side 1] = Core7 [side 2]
Mass and charge balanced. Transport between compartments.

The same reaction in each source database:
- BiGG: Core7 g [extracellular] = Core7 g [Golgi]
- BiGG: Core7 g [model boundary] = Core7 g [Golgi]
- BiGG: Core7 g [model boundary] = Core7 g [extracellular]
- BiGG: Core7 g [extracellular] = Core7 g [cytosol]
- BiGG: Core7 g [cytosol] = Core7 g [Golgi]

Names: Core7 (Mucin O-Glycan) Export; Demand for Core7, Golgi Apparatus; Exchange of Core 7 (Mucin O-Glycan); HMR 9661; HMR 9670

Source identifiers: BiGG CORE7t, BiGG DM_core7_g, BiGG EX_core7_e, BiGG HMR_9661, BiGG HMR_9670
MetaNetX MNXR142753
